Compound: (R)-Hemiketal
KEGG compound C18357

## Properties
* Formula: C16H15O5SR

## Reactions
* (R)-Chiral alcohol <=> (R)-Hemiketal (R09310)
* (R)-Hemiketal <=> (R)-DNPA + H2O (R09311)

## Pathways
* Biosynthesis of type II polyketide products (map01057)
* Biosynthesis of secondary metabolites (map01110)

## Comment
* Generic compound in reaction hierarchy

## Cross-references
* PubChem: 124489031
* ChEBI: 81703
